Reaction: an unbranched alpha-(1,6)-D-mannan (MNXM167066) + H2O (WATER) = 2 a (1,6)-alpha-D-mannan oligosaccharide (MNXM741496)
Not balanced or not checked.
Compounds:
- an unbranched alpha-(1,6)-D-mannan (MNXM167066; metacycM:Unbranched-1-6-Mannan), C24H40O21*2, charge 0, SMILES [*]O[C@@H]1O[C@H](CO[C@@H]2O[C@H](CO[C@@H]3O[C@H](CO[C@@H]4O[C@H](CO)[C@@H](O[*])[C@H](O)[C@@H]4O)[C@@H](O)[C@H](O)[C@@H]3O)[C@@H](O)[C@H](O)[C@@H]2O)[C@@H](O)[C@H](O)[C@@H]1O
- H2O (WATER; mnx:WATER), H2O, charge 0, SMILES [H]O[H]
- a (1,6)-alpha-D-mannan oligosaccharide (MNXM741496; metacycM:16-alpha-D-Mannosyloligosaccharides), C24H41O21*, charge 0, SMILES [*]O[C@@H]1O[C@H](CO[C@@H]2O[C@H](CO[C@@H]3O[C@H](CO[C@@H]4O[C@H](CO)[C@@H](O)[C@H](O)[C@@H]4O)[C@@H](O)[C@H](O)[C@@H]3O)[C@@H](O)[C@H](O)[C@@H]2O)[C@@H](O)[C@H](O)[C@@H]1O

The same reaction in each source database:
- MetaCyc: an unbranched alpha-(1,6)-D-mannan + H2O => 2 a (1,6)-alpha-D-mannan oligosaccharide

Names: mannan endo-1,6-alpha-mannosidase
EC numbers: 3.2.1.101 (mannan endo-1,6-alpha-mannosidase)
Source identifiers: MetaCyc 3.2.1.101-RXN
MetaNetX MNXR115315
